Organism: Bacillus cereus ATCC 14579
Source: RegPrecise 3
Regulator type: RNA regulatory element
Size: 3 genes in 1 operons
Method: comparative genomics reconstruction; positions are relative to the first gene's start codon

Regulated operons:
Operon rplU-ysxB-rpmA
  Element: CTATATGCTACAACC... at -93 (score 58.1)
  rplU (BC4438): LSU ribosomal protein L21p
  ysxB (BC4437): FIG139598: Potential ribosomal protein
  rpmA (BC4436): LSU ribosomal protein L27p

Regulon: L21_leader regulon
Biological process: Ribosome biogenesis
Regulator family: RF00559
Regulog: L21_leader - Bacillales
